Relations of Homo sapiens MIR519E in Comparative Toxicogenomics Database, through Pathway Commons

MIR519E is affected by 17beta-estradiol [PMID 22113133]; benzo[a]pyrene [PMID 27901495]; paraquat [PMID 25314302].